MNXR152737: 3-ketoacyl-CoA thiolase

Reaction: acetyl-CoA (MNXM1104266) + butanoyl-CoA (MNXM1104300) = 3-oxohexanoyl-CoA (MNXM1104699) + CoA (MNXM727276)
Mass and charge balanced.
EC numbers: 2.3.1.16 (acetyl-CoA C-acyltransferase); 2.3.1.9 (acetyl-CoA C-acetyltransferase)

The same reaction in each source database:
- BiGG ACACT11 (3-ketoacyl-CoA thiolase): Acetyl-CoA + Butanoyl-CoA = 3-Oxohexanoyl-CoA + Coenzyme A
- BiGG ACACT2 (Butanoyl-CoA:acetyl-CoA C-butanoyltransferase): Acetyl-CoA + Butanoyl-CoA = Coenzyme A + 3-Oxohexanoyl-CoA
- BiGG ACACT2m (Acetyl-CoA C-acyltransferase (C6:0)): Coenzyme A + 3-Oxohexanoyl-CoA = Acetyl-CoA + Butanoyl-CoA
- BiGG ACACT2r (Acetyl-CoA C-acyltransferase (butanoyl-CoA) (r)): 3-Oxohexanoyl-CoA + Coenzyme A = Acetyl-CoA + Butanoyl-CoA
- BiGG HMR_3101 (Acetyl Coenzyme A C-Acyltransferase): Acetyl-CoA + Butanoyl-CoA = Coenzyme A + 3-Oxo-Hexanoyl Coenzyme A
- BiGG r0287 (Acetyl Coenzyme A:Acetyl Coenzyme A C-Acetyltransferase): Acetyl-CoA + Butanoyl-CoA = Coenzyme A + 3-Oxo-Hexanoyl Coenzyme A
- KEGG R01177 (butanoyl-CoA:acetyl-CoA C-butanoyltransferase): Acetyl-CoA + Butanoyl-CoA <=> CoA + 3-Oxohexanoyl-CoA
- MetaCyc RXN-12565: butanoyl-CoA + acetyl-CoA <=> 3-oxohexanoyl-CoA + coenzyme A
- Rhea 31111: butanoyl-CoA + acetyl-CoA = 3-oxohexanoyl-CoA + CoA
- SABIO-RK 1414: Acetyl-CoA + Butanoyl-CoA = Coenzyme A + 3-Oxohexanoyl-CoA
- ModelSEED rxn00874 (butanoyl-CoA:acetyl-CoA C-butanoyltransferase; 3-ketoacyl-CoA thiolase; 3-oxohexanoyl-CoA thiolase; 3oxoacyl-coa thiolase (c6:0); R01177; acetyl-CoA C-acyltransferase (butanoyl-CoA); acetyl-CoA C-acyltransferase (butanoyl-CoA) (r); acetyl-CoA C-acyltransferase, putative / 3-ketoacyl-CoA thiolase, putative): Acetyl-CoA + Butyryl-CoA = CoA + 3-Oxohexanoyl-CoA
- ModelSEED rxn19968 (butanoyl-CoA:acetyl-CoA C-butanoyltransferase; 3-ketoacyl-CoA thiolase; 3-oxohexanoyl-CoA thiolase; 3oxoacyl-coa thiolase (c6:0); acetyl-CoA C-acyltransferase (butanoyl-CoA); acetyl-CoA C-acyltransferase (butanoyl-CoA) (r); acetyl-CoA C-acyltransferase, putative / 3-ketoacyl-CoA thiolase, putative; rxn631_m): Acetyl-CoA + Butyryl-CoA = CoA + 3-Oxohexanoyl-CoA
- ModelSEED rxn19980 (acetyl-CoA C-acyltransferase, putative / 3-ketoacyl-CoA thiolase, putative; 3-ketoacyl-CoA thiolase; 3-oxohexanoyl-CoA thiolase; 3oxoacyl-coa thiolase (c6:0); R_R01177_x; acetyl-CoA C-acyltransferase (butanoyl-CoA); acetyl-CoA C-acyltransferase (butanoyl-CoA) (r); butanoyl-CoA:acetyl-CoA C-butanoyltransferase): Acetyl-CoA + Butyryl-CoA = CoA + 3-Oxohexanoyl-CoA
- VMH ACACT2r: Acetyl-CoA + Butanoyl-CoA => Coenzyme A + 3-Oxohexanoyl-CoA
- VMH HMR_3101: Coenzyme A + 3-Oxohexanoyl-CoA => Acetyl-CoA + Butanoyl-CoA
- VMH r0287: Coenzyme A + 3-Oxohexanoyl-CoA => Acetyl-CoA + Butanoyl-CoA
